Yap1 (MGI:MGI:103262)
GO-CAM causal activity model. Organism: Mus musculus.

Annotated activities:
- Yap1 has RNA polymerase II cis-regulatory region sequence-specific DNA binding [direct assay: PMID 20516196]
- Yap1 has chromatin binding; input Snai2 [direct assay: PMID 21512031]
- Yap1 has chromatin binding; input Sox2 [direct assay: PMID 21512031]
- Yap1 has chromatin binding; input Gli2 [direct assay: PMID 19952108]
- Yap1 acts causally upstream of or within notochord development (results in development of notochord) [genetic interaction: PMID 18332127]
- Yap1 acts causally upstream of or within lung epithelial cell differentiation [mutant phenotype: PMID 25043473]
- Yap1 acts causally upstream of or within embryonic heart tube morphogenesis [genetic interaction: PMID 18332127]
- Yap1 acts causally upstream of or within negative regulation of epithelial cell differentiation (occurs in intestine epithelium) [direct assay: PMID 17980593]
- Yap1 acts causally upstream of or within negative regulation of stem cell differentiation [direct assay: PMID 20516196]
- Yap1 acts causally upstream of or within positive regulation of organ growth [direct assay: PMID 17980593]
- Yap1 acts causally upstream of or within vasculogenesis (occurs in extraembryonic vascular system) [mutant phenotype: PMID 16354681]
- Yap1 acts causally upstream of or within regulation of stem cell proliferation [direct assay, sequence orthology: PMID 19952108, PMID 25433207]
- Yap1 acts causally upstream of or within paraxial mesoderm development (results in development of trunk paraxial mesenchyme) [genetic interaction: PMID 18332127]
- Yap1 acts causally upstream of or within somatic stem cell population maintenance (occurs in intestine epithelium; acts on population of somatic stem cell) [direct assay: PMID 17980593]
- Yap1 acts causally upstream of or within positive regulation of transcription by RNA polymerase II [genetic interaction: PMID 16207754]
- Yap1 acts causally upstream of or within bud elongation involved in lung branching [mutant phenotype: PMID 25043473]
- Yap1 acts causally upstream of or within regulation of gene expression [genetic interaction: PMID 27288457]
- Yap1 acts causally upstream of or within regulation of canonical Wnt signaling pathway (occurs in pretubular aggregate) [genetic interaction: PMID 23974041]
- Yap1 acts causally upstream of or within negative regulation of extrinsic apoptotic signaling pathway [genetic interaction: PMID 17980593]
- Yap1 acts causally upstream of or within cellular response to retinoic acid [direct assay: PMID 21385842]
- Yap1 acts causally upstream of or within regulation of cell population proliferation [genetic interaction: PMID 19004856]
- Yap1 acts causally upstream of or within lateral mesoderm development (results in development of lateral plate mesoderm) [genetic interaction: PMID 18332127]
- Yap1 acts causally upstream of or within regulation of metanephric nephron tubule epithelial cell differentiation [genetic interaction: PMID 23974041]
- Yap1 acts causally upstream of or within keratinocyte differentiation (results in acquisition of features of keratinocyte) [genetic interaction: PMID 18369314]
- Yap1 acts causally upstream of or within positive regulation of cell population proliferation [direct assay, mutant phenotype: PMID 17980593, PMID 19853564]
- Yap1 acts causally upstream of or within hippo signaling (occurs in keratinocyte) [genetic interaction: PMID 18369314]
- Yap1 acts causally upstream of or within regulation of neurogenesis [sequence orthology: PMID 25433207]
- Yap1 acts causally upstream of or within positive regulation of canonical Wnt signaling pathway [direct assay: PMID 17980593]
- Yap1 acts causally upstream of or within positive regulation of transcription by RNA polymerase II (input Foxa2) [genetic interaction: PMID 16207754]
- Yap1 acts causally upstream of or within positive regulation of stem cell population maintenance [mutant phenotype: PMID 20516196]
- Yap1 acts causally upstream of or within regulation of keratinocyte proliferation [mutant phenotype: PMID 18369314]
- Yap1 acts causally upstream of or within cell morphogenesis [mutant phenotype: PMID 20516196]
- Yap1 has proline-rich region binding; input Wbp1 [physical interaction: PMID 9305852]
- Yap1 has proline-rich region binding [physical interaction: PMID 9305852]
- Yap1 has protein binding; input Tead1; occurs in neural stem cell [physical interaction: PMID 19952108]
- Yap1 has protein binding; input Ctnnb1 [physical interaction: PMID 21512031]
- Yap1 has protein binding; input Tead1 [physical interaction: PMID 17689488]
- Yap1 has protein binding; input Irs1; occurs in neural stem cell [physical interaction: PMID 19952108]
- Yap1 has protein binding; input Yes1 [physical interaction: PMID 21385842]
- Yap1 has transcription factor binding; input Tead1; occurs in neural stem cell [physical interaction: PMID 19952108]
Other statements:
- Yap1 (located in cytoplasm (part of cerebral cortex)) [direct assay: PMID 22232070]
- Yap1 (located in cytoplasm (part of inner cell mass)) [direct assay: PMID 19289085]
- Yap1 (located in cytoplasm (part of keratinocyte)) [direct assay: PMID 18369314]
- Yap1 (located in cytoplasm (part of left lung lobar bronchus epithelium)) [direct assay: PMID 25043473]
- Yap1 (located in cytoplasm (part of right lung epithelium)) [direct assay: PMID 25043473]
- Yap1 (located in cytoplasm) [direct assay: PMID 20516196]
- Yap1 (located in cytosol) [direct assay: PMID 23863479]
- Yap1 (located in membrane) [direct assay: PMID 23863479]
- Yap1 (located in nucleus (part of 4-8 cell stage embryo)) [direct assay: PMID 19289085]
- Yap1 (located in nucleus (part of cerebral cortex)) [direct assay: PMID 22232070]
- Yap1 (located in nucleus (part of keratinocyte)) [direct assay: PMID 18369314]
- Yap1 (located in nucleus (part of left lung lobar bronchus epithelium)) [direct assay: PMID 25043473]
- Yap1 (located in nucleus (part of metanephros)) [direct assay: PMID 23974041]
- Yap1 (located in nucleus (part of right lung epithelium)) [direct assay: PMID 25043473]
- Yap1 (located in nucleus (part of trophectoderm)) [direct assay: PMID 19289085]
- Yap1 (located in nucleus) [direct assay: PMID 22529382]
- Yap1 (part of transcription regulator complex) [genetic interaction: PMID 16207754]